MNXR170478: flavonoid 3',5'-methyltransferase

Reaction: S-adenosyl-L-homocysteine (MNXM1102167) + H(+) (MNXM1) + a 3',5'-dimethoxyflavone (MNXM742226) = S-adenosyl-L-methionine (MNXM1363767) + a 5'-hydroxy-3'-methoxyflavone (MNXM742225)
Mass and charge balanced.
Compounds:
- S-adenosyl-L-homocysteine (MNXM1102167; chebi:57856), C14H20N6O5S, charge 0, SMILES NC1=NC=NC2=C1N=CN2[C@@H]1O[C@H](CSCC[C@H]([NH3+])C(=O)[O-])[C@@H](O)[C@H]1O
- H(+) (MNXM1; mnx:PROTON), H, charge 1, SMILES [H+]
- a 3',5'-dimethoxyflavone (MNXM742226; chebi:138732), C17H6O4*8, charge 0, SMILES [*]C1=C([*])C2=C(C(=O)C([*])=C(C3=C([*])C(OC)=C([*])C(OC)=C3[*])O2)C([*])=C1[*]
- S-adenosyl-L-methionine (MNXM1363767; chebi:59789), C15H23N6O5S, charge 1, SMILES C[S+](CC[C@H]([NH3+])C(=O)[O-])C[C@H]1O[C@@H](N2C=NC3=C2N=CN=C3N)[C@H](O)[C@@H]1O
- a 5'-hydroxy-3'-methoxyflavone (MNXM742225; chebi:138731), C16H4O4*8, charge 0, SMILES [*]C1=C([*])C2=C(C(=O)C([*])=C(C3=C([*])C(O)=C([*])C(OC)=C3[*])O2)C([*])=C1[*]
EC numbers: 2.1.1.267 (flavonoid 3',5'-methyltransferase)

The same reaction in each source database:
- Rhea 55336: a 5'-hydroxy-3'-methoxyflavone + S-adenosyl-L-methionine = a 3',5'-dimethoxyflavone + S-adenosyl-L-homocysteine + H(+)
